Relations of Homo sapiens PIK3R1 in PANTHER, through Pathway Commons
These relations were computed from reaction records, so a cited paper may support only one of the underlying steps.

PIK3R1 catalyses a step that precedes the step catalysed by INPP5A [PMID 2174051, 7624799, 7713498, 8246984, 9113989, 10358929 and 2 more]; INPPL1 [PMID 1372019, 1374684, 1381348, 1652056, 2174051, 2466336 and 176 more].